MNXR173199: ATP:cellobiose 6-phosphotransferase

Reaction: 6-phospho-beta-D-glucosyl-(1->4)-beta-D-glucose + ADP = H(+) + ATP + alpha-cellobiose
Mass and charge balanced.
Compounds:
- 6-phospho-beta-D-glucosyl-(1->4)-beta-D-glucose (MNXM1107797; chebi:2233), C12H23O14P, charge 0, SMILES O=P(O)(O)OC[C@H]1O[C@@H](O[C@H]2[C@H](O)[C@@H](O)[C@H](O)O[C@@H]2CO)[C@H](O)[C@@H](O)[C@@H]1O
- ADP (MNXM40333; chebi:456216), C10H12N5O10P2, charge -3, SMILES NC1=NC=NC2=C1N=CN2[C@@H]1O[C@H](COP(=O)([O-])OP(=O)([O-])[O-])[C@@H](O)[C@H]1O
- H(+) (MNXM1; mnx:PROTON), H, charge 1, SMILES [H+]
- ATP (MNXM3; chebi:30616), C10H12N5O13P3, charge -4, SMILES NC1=NC=NC2=C1N=CN2[C@@H]1O[C@H](COP(=O)([O-])OP(=O)([O-])OP(=O)([O-])[O-])[C@@H](O)[C@H]1O
- alpha-cellobiose (MNXM726889; chebi:28676), C12H22O11, charge 0, SMILES OC[C@H]1O[C@@H](O[C@H]2[C@H](O)[C@@H](O)[C@@H](O)O[C@@H]2CO)[C@H](O)[C@@H](O)[C@@H]1O
EC numbers: 2.7.1.85 (beta-glucoside kinase)

The same reaction in each source database:
- ModelSEED rxn15195 (ATP:cellobiose 6-phosphotransferase; R01441): ATP + alpha-Cellobiose = ADP + H+ + cellobiose 6-phoshate
